Reaction: D-glucose + 26-desgluco-avenacoside B = avenacoside B + H2O
Mass and charge balanced.
Compounds:
- D-glucose (MNXM1364061; chebi:4167), C6H12O6, charge 0, SMILES OC[C@H]1OC(O)[C@H](O)[C@@H](O)[C@@H]1O
- 26-desgluco-avenacoside B (MNXM727163; chebi:75931), C51H82O23, charge 0, SMILES C[C@@H]1O[C@@H](O[C@H]2[C@H](O[C@H]3CC[C@@]4(C)C(=CC[C@H]5[C@@H]6C[C@@H]7O[C@]8(CC[C@@](C)(CO)O8)[C@@H](C)[C@@H]7[C@@]6(C)CC[C@@H]54)C3)O[C@H](CO)[C@@H](O[C@@H]3O[C@H](CO)[C@@H](O)[C@H](O[C@@H]4O[C@H](CO)[C@@H](O)[C@H](O)[C@H]4O)[C@H]3O)[C@@H]2O)[C@H](O)[C@H](O)[C@H]1O
- avenacoside B (MNXM735997; chebi:2938), C57H92O28, charge 0, SMILES C[C@@H]1O[C@@H](O[C@H]2[C@H](O[C@H]3CC[C@@]4(C)C(=CC[C@H]5[C@@H]6C[C@@H]7O[C@]8(CC[C@@](C)(CO[C@@H]9O[C@H](CO)[C@@H](O)[C@H](O)[C@H]9O)O8)[C@@H](C)[C@@H]7[C@@]6(C)CC[C@@H]54)C3)O[C@H](CO)[C@@H](O[C@@H]3O[C@H](CO)[C@@H](O)[C@H](O[C@@H]4O[C@H](CO)[C@@H](O)[C@H](O)[C@H]4O)[C@H]3O)[C@@H]2O)[C@H](O)[C@H](O)[C@H]1O
- H2O (WATER; mnx:WATER), H2O, charge 0, SMILES [H]O[H]

The same reaction in each source database:
- KEGG: Avenacoside B + H2O <=> 26-Desgluco-avenacoside B + D-Glucose
- MetaCyc: avenacoside B + H2O => 26-desgluco-avenacoside B + D-glucopyranose
- Rhea: avenacoside B + H2O = 26-desgluco-avenacoside B + D-glucose
- ModelSEED: H2O + Avenacoside B = D-Glucose + 26-Desgluco-avenacoside B

Names: avenacoside B 26-beta-D-glucohydrolase; avenacosidase
EC numbers: 3.2.1.188 (avenacosidase)
Source identifiers: KEGG R10580, MetaCyc RXN-14980, Rhea 38911, ModelSEED rxn40338
MetaNetX MNXR113907
